Overview of human TLRs activated by exogenous and endogenous ligands, such as fragmented DNA from necrotic cells; adapted by permission from Macmillan Publishers Ltd, Nature Reviews Gastroenterology and Hepatology, 2006, vol
Potential Mechanisms Underlying Inflammation-Enhanced Aminoglycoside-Induced Cochleotoxicity. Meiyan Jiang, et al. Front Cell Neurosci. 2017;11:362. PMC5702304, F3

(A) Overview of human TLRs activated by exogenous and endogenous ligands, such as fragmented DNA from necrotic cells; adapted by permission from Macmillan Publishers Ltd, Nature Reviews Gastroenterology and Hepatology, 2006, vol. 3, pp.390–407, . (B) Schematic of TLR4 and TLR3 signaling pathways. LPS binding to membranous TLR4 activates the MyD88-dependent and MyD88-independent signaling pathways via different adaptor proteins. MyD88-dependent pathway activates IRAK-4, transforming TAK1 and TAK-binding protein 2 or 3 (TAB2/3) to stimulate downstream MAPK, and transcription and expression of pro-inflammatory cytokines (e.g., TNFα, IL-1α, IL-1β, IL-2, IL-6, IL-12). The MyD88-independent pathway activates IκB kinase (IKK) complex, releasing NF-κB to translocate to the nucleus and transcribe genes that express type 1 interferons. Viral double-stranded (dsRNA) binds TLR3 on cell or endosomal membranes and recruit the adaptor molecule TRIF. This initiates two pathways via IKKα,β and TRAF-3. IKKα,β activates NF-κB subunits which translocate to the nucleus to trigger transcription of genes encoding pro-inflammatory cytokines. Alternatively, TRIF stimulates TRAF3 to activate TBK1/IKKi and phosphorylate transcription factor IRF-3 and IRF-7. After homodimerization, IRF-3 and-IRF-7 translocate to the nucleus to transcribe type I IFNα,β. Secretion of type 1 IFNα,β leads to further transcription and expression of pro-inflammatory cytokines. Both schematics are not to scale.

Possible Homo sapiens genes, matched automatically to the figure's text: TLR3, TLR4, TIRAP, MYD88, TRAF3, IRAK4, TAB2, TAB3, IRF3, IRF7
